LPS lipid A biosynthesis in Staphylococcus epidermidis (strain ATCC 35984 / DSM 28319 / BCRC 17069 / CCUG 31568 / BM 3577 / RP62A)

Class: Bacterial outer membrane biogenesis

Member: Bifunctional protein GlmU, gene glmU (SERP0137), UniProt Q5HRQ6, EC 2.7.7.23, 2.3.1.157
  alpha-D-glucosamine 1-phosphate + acetyl-CoA = N-acetyl-alpha-D-glucosamine 1-phosphate + CoA + H(+) [RHEA:13725]
  N-acetyl-alpha-D-glucosamine 1-phosphate + UTP + H(+) = UDP-N-acetyl-alpha-D-glucosamine + diphosphate [RHEA:13509]
  Cofactors: Mg(2+)
  Location: Cytoplasm
  Function: Catalyzes the last two sequential reactions in the de novo biosynthetic pathway for UDP-N-acetylglucosamine (UDP-GlcNAc). The C-terminal domain catalyzes the transfer of acetyl group from acetyl coenzyme A to glucosamine-1-phosphate (GlcN-1-P) to produce N-acetylglucosamine-1-phosphate (GlcNAc-1-P), which is converted into UDP-GlcNAc by the transfer of uridine 5-monophosphate (from uridine 5-triphosphate), a reaction catalyzed by the N-terminal domain.
  Evidence for the pathway: by sequence model
